NrtR - Streptococcaceae
Streptococcaceae, RegPrecise 3

Biological process: NAD biosynthesis
Effector: Adenosine diphosphate ribose
Regulator family: NrtR
Regulator type: Transcription factor
Regulation mode: repressor
Genomes: Streptococcus thermophilus CNRZ1066 (2 genes); Streptococcus mitis B6 (3 genes); Streptococcus sanguinis SK36 (3 genes); Streptococcus suis 05ZYH33 (4 genes); Streptococcus gordonii str. Challis substr. CH1 (3 genes)
Most common sites: TTACTATATTTAAAAAGGATA, ATAAAAAATAATAAAAACCTA, ATAGTTTATAATAAAAATATC, ATAGTTTATAATAAAATCATA, ATCTTTTTATAAAAAAATATA, ATATTTGAGTTTAAAAATATT

Regulated gene orthologs, most conserved first:
- nadR (Nicotinamide-nucleotide adenylyltransferase, NadR family (EC 2.7.7.1) / Ribosylnicotinamide kinase (EC 2.7.1.22)): 5 of 5 genomes (str0429, smi_2044, SSA_2195, SSU05_1974, SGO_1997)
- nrtR (NAD biosynthesis transcriptional regulator NrtR, NrtR family): 5 of 5 genomes (str0428, smi_2042, SSA_2193, SSU05_1971, SGO_1995)
- pnuC (Ribosyl nicotinamide transporter, PnuC-like): 4 of 5 genomes (smi_2043, SSA_2194, SSU05_1972, SGO_1996)
